aanat1 (ZFIN:ZDB-GENE-040329-1)
GO-CAM causal activity model. Organism: Danio rerio.

Annotated activities:
- aanat1 has acetyltransferase activity [direct assay: PMID 16427617]